SELP (selectin P (granule membrane protein 140kDa, antigen CD62))
Signalling relations curated in SPIKE. Organism: Homo sapiens.

- Interacts with: SELPLG (Y2H) [PMID 17145710]